pyruvate fermentation to acetate VIII (MetaCyc pathway; reactions matched in BKMS-react)

1. pyruvic acid = acetaldehyde + CO2
   enzyme: pyruvate decarboxylase (EC 4.1.1.1) [Arabidopsis thaliana PDC1, PDC2, PDC3, PDC4]; benzoylformate decarboxylase (EC 4.1.1.7); branched-chain-2-oxoacid decarboxylase (EC 4.1.1.72) [Saccharomyces cerevisiae S288C ARO10, PDC1, PDC5, PDC6, THI3]; indolepyruvate decarboxylase (EC 4.1.1.74) [Saccharomyces cerevisiae S288C ARO10, PDC1, PDC5, PDC6]; phosphonopyruvate decarboxylase (EC 4.1.1.82)
   note: TPP-dependent enzymatic reaction (see R00014+R00755); natural substrates
   ids: KEGG R00224; MetaCyc RXN-6161; SABIO-RK 596; BRENDA BS1601
2. acetaldehyde + NADP+ + H2O = acetate + NADPH + H+
   enzyme:  (EC 1.2.1); aminobutyraldehyde dehydrogenase (EC 1.2.1.19) [Homo sapiens ALDH1A1, ALDH9A1, ALDH2; Mus musculus Aldh1a1, Aldh9a1, Aldh2; Escherichia coli K-12 patD, puuC; Arabidopsis thaliana ALDH10A8, ALDH10A9]; succinate-semialdehyde dehydrogenase (NAD+) (EC 1.2.1.24) [Homo sapiens ALDH2, ALDH5A1; Mus musculus Aldh2, Aldh5a1; Escherichia coli K-12 puuC; Arabidopsis thaliana ALDH5F1]; 2,5-dioxovalerate dehydrogenase (EC 1.2.1.26) [Bacillus subtilis subsp. subtilis str. 168 gucD]; aldehyde dehydrogenase (NAD+) (EC 1.2.1.3) [Homo sapiens ALDH1A1, ALDH1B1, ALDH3A2, ALDH3B2, ALDH7A1, ALDH9A1, ALDH2; Mus musculus Aldh1a1, Aldh1a7, Aldh1b1, Aldh3a2, Aldh3b2, Aldh3b3, Aldh7a1, Aldh9a1, Aldh2; Saccharomyces cerevisiae S288C ALD2, ALD3, HFD1; Arabidopsis thaliana ALDH22A1, ALDH2B4, ALDH2B7, ALDH2C4, ALDH3F1, ALDH3H1, ALDH3I1, ALDH7B4; Bacillus subtilis subsp. subtilis str. 168 ywdH, aldX, dhaS, aldY]; retinal dehydrogenase (EC 1.2.1.36) [Homo sapiens ALDH1A1, ALDH1A2, ALDH1A3, ALDH1B1, ALDH2; Mus musculus Aldh1a1, Aldh1a2, Aldh1a3, Aldh1b1, Aldh2]; phenylacetaldehyde dehydrogenase (EC 1.2.1.39) [Escherichia coli K-12 feaB]; aldehyde dehydrogenase (NADP+) (EC 1.2.1.4) [Saccharomyces cerevisiae S288C ALD5, ALD6; Escherichia coli K-12 aldB]; aldehyde dehydrogenase [NAD(P)+] (EC 1.2.1.5) [Homo sapiens ALDH3A1, ALDH3B1; Mus musculus Aldh3a1, Aldh3b1; Saccharomyces cerevisiae S288C ALD4]; betaine-aldehyde dehydrogenase (EC 1.2.1.8) [Homo sapiens ALDH7A1; Mus musculus Aldh7a1; Escherichia coli K-12 betA, betB; Arabidopsis thaliana ALDH10A8, ALDH10A9; Bacillus subtilis subsp. subtilis str. 168 gbsA]; L-glutamate gamma-semialdehyde dehydrogenase (EC 1.2.1.88) [Homo sapiens ALDH4A1; Mus musculus Aldh4a1; Saccharomyces cerevisiae S288C PUT2; Escherichia coli K-12 putA; Arabidopsis thaliana ALDH12A1; Bacillus subtilis subsp. subtilis str. 168 putC, rocA]
   note: NAD+ (ec 1.2.1.5, see R00710); natural substrates
   ids: KEGG R00711; MetaCyc RXN0-3962; SABIO-RK 541; BRENDA BS231682
Gene names in square brackets are Swiss-Prot proteins with that EC number.